Endocrine resistance and its treatment: crosstalk between growth-factor receptor and ER pathways
Combination therapy with aromatase inhibitors: the next era of breast cancer treatment?. A Leary, et al. Br J Cancer. 2006 Sep 18;95(6):661-666. PMC2360507, Figure 1

A model for endocrine resistance and its treatment: crosstalk between growth-factor receptor and ER pathways. Increased growth factor signaling may contribute to endocrine resistance by directly activating ER and leading to the transcription of oestrogen-related genes. Novel therapies can target a number of steps along this dysregulated signaling pathway and may therefore have an important role in the treatment of endocrine resistant breast cancer.
